Pathway: AMP biosynthesis via de novo pathway
Organism: Xanthomonas citri pv. citri (strain 306)

Class: Purine metabolism

Sub-pathway: AMP from IMP
Step 1 of 2: Adenylosuccinate synthetase, gene purA (XAC1158), UniProt Q8PNB5, EC 6.3.4.4
  IMP + L-aspartate + GTP = N(6)-(1,2-dicarboxyethyl)-AMP + GDP + phosphate + 2 H(+) [RHEA:15753]
  Cofactors: Mg(2+)
  Location: Cytoplasm
  Evidence for the pathway: by sequence model
